MNXR203215: reaction in the MetaNetX namespace

Reaction: S-adenosyl-L-homocysteine (MNXM1102167) + H(+) (MNXM1) + thebaine (MNXM2564) = S-adenosyl-L-methionine (MNXM1363767) + oripavine (MNXM737665)
Mass and charge balanced.
Compounds:
- S-adenosyl-L-homocysteine (MNXM1102167; chebi:57856), C14H20N6O5S, charge 0, SMILES NC1=NC=NC2=C1N=CN2[C@@H]1O[C@H](CSCC[C@H]([NH3+])C(=O)[O-])[C@@H](O)[C@H]1O
- H(+) (MNXM1; mnx:PROTON), H, charge 1, SMILES [H+]
- thebaine (MNXM2564; chebi:59953), C19H22NO3, charge 1, SMILES COC1=CC=C2C[C@@H]3C4=CC=C(OC)[C@@H]5OC1=C2[C@]45CC[NH+]3C
- S-adenosyl-L-methionine (MNXM1363767; chebi:59789), C15H23N6O5S, charge 1, SMILES C[S+](CC[C@H]([NH3+])C(=O)[O-])C[C@H]1O[C@@H](N2C=NC3=C2N=CN=C3N)[C@H](O)[C@@H]1O
- oripavine (MNXM737665; chebi:194499), C18H20NO3, charge 1, SMILES COC1=CC=C2[C@H]3CC4=CC=C(O)C5=C4[C@@]2(CC[NH+]3C)[C@H]1O5

The same reaction in each source database:
- Rhea 80655: oripavine + S-adenosyl-L-methionine = thebaine + S-adenosyl-L-homocysteine + H(+)
